Organism: Marinomonas sp. (strain MWYL1)

Sub-pathway: 5-phospho-alpha-D-ribose 1-diphosphate from D-ribose 5-phosphate (route I)
Step 1 of 1: Ribose-phosphate pyrophosphokinase, gene prs (Mmwyl1_3604), UniProt A6W1C7, EC 2.7.6.1
  D-ribose 5-phosphate + ATP = 5-phospho-alpha-D-ribose 1-diphosphate + AMP + H(+) [RHEA:15609]
  Cofactors: Mg(2+)
  Location: Cytoplasm
  Evidence for the pathway: by sequence model

Pathway: 5-phospho-alpha-D-ribose 1-diphosphate biosynthesis (metabolic intermediate biosynthesis) in Marinomonas sp. (strain MWYL1).
